p66Shc's roles in cancer and related diseases: Adaptive or variable functions
The Role of p66Shc in Cancer: Molecular Mechanisms and Therapeutic Implications. Davood Zaeifi, et al. J Cell Mol Med. 2025 Jul;29(14). PMC12279043, F3

p66Shc's roles in cancer and related diseases: Adaptive or variable functions. This schematic illustrates the structural domains of p66Shc and their activation by various stress signals, including ROS and RTKs. It depicts the dual roles of p66Shc in cellular physiology: (1) as a tumour suppressor—mediating mitochondrial ROS production and Cytc release to promote apoptosis in BC and CLL, with this function being potentiated by HDAC inhibitors; and (2) as an oncoprotein—activating proliferative and metastatic pathways via PI3K/Akt, MAPK/ERK and STAT3 signalling cascades in HCC, PCa and leukaemia. The figure further highlights the impact of pharmacological modulation, such as HDAC inhibitors in CLL and Dioscorea zingiberensis (DZ) in diabetic nephropathy (DN), where p66Shc inhibition attenuates NLRP3 inflammasome activity and oxidative stress, potentially influencing cancer‐related comorbidities, including HCC. Created with BioRender.com [138, 139, 140]

Automatic matches of the figure's words to Homo sapiens gene names (unchecked): HDAC9, HDAC1, HDAC2, HDAC3, HDAC8, HDAC4, HDAC5, HDAC7, HDAC6, HDAC10, SIRT1, SIRT2, SIRT3, SIRT4, SIRT5, SIRT6, SIRT7, HDAC11, PTBP1, SUCO, ANGPT1, ANGPT2, ANGPT4, AREG, BDNF, CSF1, EFNA1, EFNA2, EFNA3, EFNA4, EFNA5, EGF, EREG, FGF1, FGF10, FGF16, FGF17, FGF18, FGF19, FGF2, FGF20, FGF21, FGF22, FGF23, FGF3, FGF4, FGF5, FGF6, FGF7, FGF8, FGF9, FLT3LG, HGF, IGF1, IGF2, INS, KITLG, NGF, NTF3, NTF4, PDGFA, PDGFB, PDGFC, PDGFD, PGF, TGFA, VEGFA, VEGFB, VEGFC, VEGFD, PIK3CA, PIK3CB, PIK3CD, PIK3CG, PIK3R3, PIK3R4, PIK3R5, PIK3R6, PIK3R1, PIK3R2, MAPK1, MAPK3, MAPK11, MAPK12, MAPK13, MAPK14, MAPK8, MAPK9, MAPK10, STAT3, AKT1, AKT2, AKT3, EPHB2, NLRP3, HYCC1, FLVCR1
